Pathway figure: Integrated regulatory networks of WUS activity
Paper: WUSCHEL Transcription Factor: From Stem Cell Maintenance to Crop Improvement. Zishan Ahmad, et al. Adv Sci (Weinh). 2026 Apr;13(24). PMC13116129, F4

Caption: Integrated regulatory networks of WUS activity. (A) Crosstalk between auxin and cytokinin signaling pathways and their interaction with WUSCHEL (WUS). (B) Cytokinin–DA1–WUS regulatory module influencing shoot apical meristem (SAM) size and stem cell maintenance. (C) DNA motif architecture influencing WUS homeodomain binding and dimerization efficiency. (D) KNUCKLES‐mediated epigenetic regulation contributing to floral meristem (FM) termination through modulation of WUS activity
